S-(2-Methylbutanoyl)-dihydrolipoamide-E (cpd14703) in ModelSEED biochemistry

formula C13H24NO2RS2, charge 0, mass 291.0; SMILES *NC(=O)CCCCC(S)CCSC(=O)[C@@H](C)CC

Synonyms: [Dihydrolipoyllysine-residue (2-methylpropanoyl)transferase] S-(2-methylbutanoyl)dihydrolipoyllysine

KEGG C15979

Formed in:
- Dihydrolipoamide + 2-Methylbutyryl-CoA <=> CoA + H+ + S-(2-Methylbutanoyl)-dihydrolipoamide-E (rxn06335, EC 2.3.1.168)
- Lipoamide + 3MOP <=> CO2 + S-(2-Methylbutanoyl)-dihydrolipoamide-E (rxn06621, EC 1.2.4.4)
- Lipoamide + 2-Methyl-1-hydroxybutyl-TPP <=> TPP + H+ + S-(2-Methylbutanoyl)-dihydrolipoamide-E (rxn07435, EC 1.2.4.4)
- Enzyme N6-(dihydrolipoyl)lysine + (S)-2-Methylbutanoyl-CoA <=> CoA + S-(2-Methylbutanoyl)-dihydrolipoamide-E (rxn39383)
- H+ + 3MOP + Enzyme N6-(lipoyl)lysine <=> CO2 + S-(2-Methylbutanoyl)-dihydrolipoamide-E (rxn39453)
- 2-Methyl-1-hydroxybutyl-TPP + Enzyme N6-(lipoyl)lysine <=> TPP + S-(2-Methylbutanoyl)-dihydrolipoamide-E (rxn39828)